Regulon: IlvY regulon
Organism: Proteus mirabilis HI4320
Source: RegPrecise 3
Regulator type: Transcription factor
Regulation mode: repressor (activator)
Size: 2 genes in 2 operons
Method: comparative genomics reconstruction; positions are relative to the first gene's start codon
Biological process: Branched-chain amino acid biosynthesis
Effector: 2-Acetolactate
Regulator family: LysR
Regulator locus tag: PMI3304
Regulog: IlvY - Enterobacteriales

Regulated operons:
Operon ilvY
  Sites: ATTGCTTAAATTGATAT at -80 (score 4.7); GTTGCAATAAATGCAAC at -49 (score 5)
  ilvY (PMI3304): transcriptional activator IlvY
Operon ilvC
  Sites: GTTGCATTTATTGCAAC at -140 (score 5); ATATCAATTTAAGCAAT at -109 (score 4.7)
  ilvC (PMI3305): ketol-acid reductoisomerase
